Targeted Therapeutic Strategies for PDAC
Reprogramming of glucose metabolism in pancreatic cancer: mechanisms, implications, and therapeutic perspectives. Yan Zhang, et al. Front Immunol. 2025;16(NA). PMC12234474, F5

Targeted Therapeutic Strategies for PDAC. Recent research has led to the development of a range of therapeutic agents, including ARHGAP25, Berberine, Shikonin, DX3-21B, and Phenformin, which specifically target key enzymes and pathways within the glycolytic pathway, as well as mitochondrial complexes, offering promising avenues for pancreatic ductal adenocarcinoma treatment. Created in https://BioRender.com

Possible Homo sapiens genes, matched automatically to the figure's text: PFKFB3, GAPDH, ARHGAP25, MTOR
